Organism: Homo sapiens
Source: CellChatDB, pathway

Members (4):
1. ADORA1, ADORA2A, ADORA2B, ADORA3

Category: Adenosine